N-terminal N-methyl-L-prolyl-L-prolyl-L-lysyl-[protein] + S-adenosyl-L-methionine = N-terminal N,N-dimethyl-L-prolyl-L-prolyl-L-lysyl-[protein] + S-adenosyl-L-homocysteine + H(+)
Rhea reaction RHEA:54732

Left side:
- N-terminal N-methyl-L-prolyl-L-prolyl-L-lysyl-[protein]: GENERIC:13788; reactive part N-terminal N-methyl-L-prolyl-L-prolyl-L-lysine residue (CHEBI:138060)
- S-adenosyl-L-methionine [S-adenosyl-L-methionine zwitterion]: CHEBI:59789; formula C15H23N6O5S, charge 1; SMILES C[S+](CC[C@H]([NH3+])C(=O)[O-])C[C@H]1O[C@@H](n2cnc3c(N)ncnc32)[C@H](O)[C@@H]1O
Right side:
- N-terminal N,N-dimethyl-L-prolyl-L-prolyl-L-lysyl-[protein]: GENERIC:13974; reactive part N-terminal N,N-dimethyl-L-prolyl-L-prolyl-L-lysyl residue (CHEBI:138318)
- S-adenosyl-L-homocysteine [S-adenosyl-L-homocysteine zwitterion]: CHEBI:57856; formula C14H20N6O5S, charge 0; SMILES Nc1ncnc2c1ncn2[C@@H]1O[C@H](CSCC[C@H]([NH3+])C(=O)[O-])[C@@H](O)[C@H]1O
- H(+) [hydron]: CHEBI:15378; formula H, charge 1; SMILES [H+]
Reaction SMILES (left to right): *C(=O)[C@H](CCCC[NH3+])NC(=O)[C@@H]1CCCN1C(=O)[C@@H]1CCC[NH+]1C.C[S+](CC[C@H]([NH3+])C(=O)[O-])C[C@H]1O[C@@H](N2C=NC3=C2N=CN=C3N)[C@H](O)[C@@H]1O>>*C(=O)[C@H](CCCC[NH3+])NC(=O)[C@@H]1CCCN1C(=O)[C@@H]1CCC[N+]1(C)C.NC1=NC=NC2=C1N=CN2[C@@H]1O[C@H](CSCC[C@H]([NH3+])C(=O)[O-])[C@@H](O)[C@H]1O.[H+]
Status: approved, chemically balanced.
Cross-references: MetaCyc RXN-13228
Comment: RHEA:54732 part of RHEA:54736

Literature: PMID:20668449, PMID:26543159
